# PerR regulon

Organism: Lactococcus lactis subsp. cremoris SK11
Source: RegPrecise 3
Regulator type: Transcription factor
Regulation mode: repressor
Size: 1 genes in 1 operons
Method: comparative genomics reconstruction; positions are relative to the first gene's start codon

Regulated operons:
Operon perR
  Sites: TTAGAATCATTCTAA at -114 (score 5.8); TTAGAATGATTCTAA at -91 (score 5.9)
  perR (LACR_1568): Peroxide stress response transcriptional regulator PerR, Fur family

Biological process: Iron homeostasis; Manganese homeostasis; Oxidative stress response
Effector: Iron ion, (Fe2+); Manganese ion, (Mn2+); Hydrogen peroxide
Regulator family: FUR
Regulator locus tag: LACR_1568
Regulog: PerR - Streptococcaceae
